mono(2-ethyl-5-hydroxyhexyl) phthalate
Mus musculus, Comparative Toxicogenomics Database, MeSH C479069

Effects on cell and tissue processes:
- [Diethylhexyl Phthalate results in increased phthalate metabolic process] which results in increased abundance of mono(2-ethyl-5-hydroxyhexyl) phthalate, in Fetus, Brain (PMID 35354077)
